The Silicon Nanopore (SNP) Family (TC 1.D.85)
=============================================

Transporter Classification Database family. Class 1: Channels/Pores; subclass 1.D: Non-Ribosomally Synthesized Channels.

The Silicon Nanopore (SNP) Family Nanopore-based analyses have the potential for exceptionally versatile applications in medicine. Khan and Williams 2015 presented a novel step towards fabrication of a single solid-state nanopore (SSSN) in a thin silicon membrane. Silicon nanopores are made in multistep processes on both sides of n-type silicon-on-insulator (SOI) wafer with resistivity of 1-4 ohm.cm. An electrochemical HF etch with low current density (0.47 mA/cm2) was employed to produce SSSN. Blue LED was allowed to emit light in a narrow band region which facilitated the etching procedure in a unilateral direction. This helped to produce straight nanopores in n-type Si. A variety of pore diameters were demonstrated using different HF concentrations. Atomic force microscopy was used to iluminate the surface morphologies of the fabricated pores in non-contact mode. Pore edges exhibited a pronounced rounded shape and offered high stability to fluidic artificial lipid bilayers for the purpose of studying membrane proteins (Khan and Williams 2015).